Organism: Escherichia coli (strain SE11)

Sub-pathway: L-tryptophan from chorismate
Step 5 of 5: Tryptophan synthase alpha chain, gene trpA (ECSE_1309), UniProt B6I9X4, EC 4.2.1.20
  (1S,2R)-1-C-(indol-3-yl)glycerol 3-phosphate + L-serine = D-glyceraldehyde 3-phosphate + L-tryptophan + H2O [RHEA:10532]
  Function: The alpha subunit is responsible for the aldol cleavage of indoleglycerol phosphate to indole and glyceraldehyde 3-phosphate.
  Evidence for the pathway: by sequence model
Step 5 of 5: Tryptophan synthase beta chain, gene trpB (ECSE_1310), UniProt B6I9X5, EC 4.2.1.20
  (1S,2R)-1-C-(indol-3-yl)glycerol 3-phosphate + L-serine = D-glyceraldehyde 3-phosphate + L-tryptophan + H2O [RHEA:10532]
  Cofactors: pyridoxal 5'-phosphate
  Function: The beta subunit is responsible for the synthesis of L-tryptophan from indole and L-serine.
  Evidence for the pathway: by sequence model

Pathway: L-tryptophan biosynthesis (amino-acid biosynthesis) in Escherichia coli (strain SE11).
